Pathway: CTP biosynthesis via salvage pathway
Organism: Borreliella afzelii (strain PKo) (Borrelia afzelii)

Class: Pyrimidine metabolism

Sub-pathway: CTP from cytidine
Step 1 of 3: Uridine kinase, gene udk (BAPKO_0014), UniProt Q0SPE9, EC 2.7.1.48
  uridine + ATP = UMP + ADP + H(+) [RHEA:16825]
  cytidine + ATP = CMP + ADP + H(+) [RHEA:24674]
  Location: Cytoplasm
  Evidence for the pathway: by sequence model
